Interestingly, the acetate incorporation pattern observed here is unusual for angucycline class natural products (see )
A Biosynthetic Pathway for BE-7585A, A 2-Thiosugar-containing Angucycline-type Natural Product. Eita Sasaki, et al. J Am Chem Soc. ;132(21):7405-7417. PMC2881590, S4

Interestingly, the acetate incorporation pattern observed here is unusual for angucycline class natural products (see ). As exemplified by the biosynthesis of urdamycin A (17), vineomycin A1, PD116740, kinamycin D and gilvocarcin V (30), in the typical ring closure reaction the linear decaketide (18) formed through the action of PKS is cyclized into the benz[a]anthracene backbone (19) in a manner in which the head (C-20) and the tail (C-2) of the decaketide chain coincide with C-13 and C-2, respectively, in the cyclic product (18 → 19). A decarboxylation of the last acetate unit (at C-2 to release C-1) is a necessary step in this pathway to account for the incorporation pattern. While such a mode of skeletal assembly involving simple folding and condensation is found for most augucycline-type natural products studied thus far, an alternative pathway has been found in the biosynthesis of PD116198 (32, see ) from Streptomyces phaeochromogenes WP 3688. In this case, chain elongation and ring condensation leads to a linearly fused tetracyclic anthracyclinone intermediate (20). Subsequent oxidative bond cleavage between C-10a and C-11 followed by rearrangement and recylcization are proposed to give the angular angucyclinone core (20 → 21, ). Since BE- 7585A displays the same acetate incorporation pattern as PD116198 (32), an analogous ring reconstruction via an enzyme-catalyzed Baeyer-Villiger oxidation may also be operative in the biosynthesis of 1. Similar oxidative C–C bond cleavages of polyketide-derived tetracyclic substrates have also been proposed for the biosynthesis of gilvocarcin (30) and jadomycin (31) based on gene disruption and gene complementation experiments., Enzymes responsible for this type of reactions are flavin-dependent monooxygenases. Notably, a flavin monooxygenase (MtmOIV) catalyzing the Baeyer-Villiger ring opening in the biosynthesis of mithramycin (33) was recently characterized and its crystal structure determined.,
